Pathway: protoheme biosynthesis
Organism: Burkholderia ambifaria (strain MC40-6)

Class: Porphyrin-containing compound metabolism

Sub-pathway: protoheme from protoporphyrin-IX
Step 1 of 1: Ferrochelatase, gene hemH (BamMC406_0664), UniProt B1YTJ5, EC 4.98.1.1
  heme b + 2 H(+) = protoporphyrin IX + Fe(2+) [RHEA:22584]
  Location: Cytoplasm
  Function: Catalyzes the ferrous insertion into protoporphyrin IX.
  Evidence for the pathway: by sequence model
